L-lysine biosynthesis via DAP pathway in Tolumonas auensis (strain DSM 9187 / NBRC 110442 / TA 4)

Class: Amino-acid biosynthesis

Sub-pathway: (S)-tetrahydrodipicolinate from L-aspartate
Step 4 of 4: 4-hydroxy-tetrahydrodipicolinate reductase, gene dapB (Tola_1025), UniProt C4LCT8, EC 1.17.1.8
  (S)-2,3,4,5-tetrahydrodipicolinate + NAD(+) + H2O = (2S,4S)-4-hydroxy-2,3,4,5-tetrahydrodipicolinate + NADH + H(+) [RHEA:35323]
  (S)-2,3,4,5-tetrahydrodipicolinate + NADP(+) + H2O = (2S,4S)-4-hydroxy-2,3,4,5-tetrahydrodipicolinate + NADPH + H(+) [RHEA:35331]
  Location: Cytoplasm
  Evidence for the pathway: by sequence model

Sub-pathway: LL-2,6-diaminopimelate from (S)-tetrahydrodipicolinate (succinylase route)
Step 1 of 3: 2,3,4,5-tetrahydropyridine-2,6-dicarboxylate N-succinyltransferase, gene dapD (Tola_2115), UniProt C4L868, EC 2.3.1.117
  (S)-2,3,4,5-tetrahydrodipicolinate + succinyl-CoA + H2O = (S)-2-succinylamino-6-oxoheptanedioate + CoA [RHEA:17325]
  Location: Cytoplasm
  Evidence for the pathway: by sequence model
Step 3 of 3: Succinyl-diaminopimelate desuccinylase, gene dapE (Tola_1130), UniProt C4LDG0, EC 3.5.1.18
  N-succinyl-(2S,6S)-2,6-diaminopimelate + H2O = (2S,6S)-2,6-diaminopimelate + succinate [RHEA:22608]
  Cofactors: Zn(2+), Co(2+)
  Function: Catalyzes the hydrolysis of N-succinyl-L,L-diaminopimelic acid (SDAP), forming succinate and LL-2,6-diaminopimelate (DAP), an intermediate involved in the bacterial biosynthesis of lysine and meso-diaminopimelic acid, an essential component of bacterial cell walls.
  Evidence for the pathway: by sequence model

Sub-pathway: DL-2,6-diaminopimelate from LL-2,6-diaminopimelate
Step 1 of 1: Diaminopimelate epimerase, gene dapF (Tola_3121), UniProt C4LDU8, EC 5.1.1.7
  (2S,6S)-2,6-diaminopimelate = meso-2,6-diaminopimelate [RHEA:15393]
  Location: Cytoplasm
  Function: Catalyzes the stereoinversion of LL-2,6-diaminopimelate (L,L-DAP) to meso-diaminopimelate (meso-DAP), a precursor of L-lysine and an essential component of the bacterial peptidoglycan.
  Evidence for the pathway: by sequence model
